PIK3C2G (Homo sapiens): relations recorded in Comparative Toxicogenomics Database
Pathway Commons computed the links between genes from records about chemicals. Many just mean that two genes share a chemical or a treatment in the cited papers.

PIK3C2G is affected by 4,4'-sulfonyldiphenol [PMID 31601247]; Aflatoxin B2 alpha [PMID 30157460]; Arsenic [PMID 25304211]; CGP 52608 [PMID 28238834]; N-Nitrosopyrrolidine [PMID 32234424]; O-methyleugenol [PMID 32234424]; aflatoxin B1 [PMID 20106945, 22100608, 27153756]; atazanavir sulfate [PMID 32152650]; benzo[a]pyrene [PMID 27901495, 32234424]; chenodeoxycholic acid [PMID 32152650, 33819548]; cyclosporin A [PMID 20106945, 27989131, 32152650]; deoxycholic acid [PMID 32152650, 33819548]; glycochenodeoxycholic acid [PMID 32152650, 33819548]; glycocholic acid [PMID 32152650, 33819548]; glycodeoxycholic acid [PMID 32152650, 33819548]; isotretinoin [PMID 20436886]; nefazodone [PMID 32152650]; nickel atom [PMID 24768652, 25583101]; paracetamol [PMID 29067470, 33819548]; perfluorononanoic acid [PMID 32588087]; perfluorooctane-1-sulfonic acid [PMID 27153767]; tartrazine [PMID 33819548]; triclosan [PMID 33819548]; valproic acid [PMID 29154799].
PIK3C2G is in a complex with RORA.